2-deoxy-D-ribose 1-phosphate degradation in Shigella dysenteriae serotype 1 (strain Sd197)

Class: Carbohydrate degradation

Sub-pathway: D-glyceraldehyde 3-phosphate and acetaldehyde from 2-deoxy-alpha-D-ribose 1-phosphate
Step 1 of 2: Phosphopentomutase, gene deoB (SDY_4643), UniProt Q327L3, EC 5.4.2.7
  2-deoxy-alpha-D-ribose 1-phosphate = 2-deoxy-D-ribose 5-phosphate [RHEA:27658]
  alpha-D-ribose 1-phosphate = D-ribose 5-phosphate [RHEA:18793]
  Cofactors: Mn(2+)
  Location: Cytoplasm
  Evidence for the pathway: by sequence model
Step 2 of 2: Deoxyribose-phosphate aldolase, gene deoC (SDY_4641), UniProt Q327L5, EC 4.1.2.4
  2-deoxy-D-ribose 5-phosphate = D-glyceraldehyde 3-phosphate + acetaldehyde [RHEA:12821]
  Location: Cytoplasm
  Evidence for the pathway: by sequence model
